Yilmaz2016 - Genome scale metabolic model - Caenorhabditis elegans (iCEL1273) (BioModels MODEL1604210000): Inositol phosphate metabolism
Organism: Caenorhabditis elegans
24 reactions and 30 genes.

1. CDP-diacylglycerol:myo-inositol 3-phosphatidyltransferase (RC01802)
   CDP diacylglycerol + myo-Inositol ⇌ CMP + H+ + Phosphatidylinositol  (cytosol)
   Genes: pisy-1

2. ATP:1-Phosphatidyl-1D-myo-inositol 4-phosphotransferase (RC03361)
   ATP + Phosphatidylinositol → ADP + H+ + 1-Phosphatidyl-1D-myo-inositol 4-phosphate  (cytosol)
   Genes: (C56A3.8 or ZC8.6) or (pifk-1A [Y75B8A.24] or pifk-1B [pifk-1])

3. ATP:1-phosphatidyl-1D-myo-inositol-4-phosphate 3-phosphotransferase (RC05795)
   ATP + 1-Phosphatidyl-1D-myo-inositol 4-phosphate → ADP + H+ + phosphatidylinositol-3,4-bisphosphate  (cytosol)
   Genes: piki-1 or aap-1

4. 1-phosphatidyl-1D-myo-inositol-3,4-bisphosphate 4-phosphohydrolase (RC07299)
   phosphatidylinositol-3,4-bisphosphate + H2O → 1-Phosphatidyl-1D-myo-inositol 3-phosphate + Phosphate  (cytosol)
   Genes: inpp-4B [R01H10.7]

5. ATP:1-phosphatidyl-1D-myo-inositol-4-phosphate 5-phosphotransferase (RC03469)
   ATP + 1-Phosphatidyl-1D-myo-inositol 4-phosphate → ADP + H+ + phosphatidylinositol 4,5-bisphosphate  (cytosol)
   Genes: ppk-1 or ppk-3

6. Phosphatidyl-myo-inositol-4,5-bisphosphate 4-phosphohydrolase (RC04404)
   H2O + phosphatidylinositol 4,5-bisphosphate → 1-Phosphatidyl-1D-myo-inositol 4-phosphate + Phosphate  (cytosol)
   Genes: inpp-1 [T25B9.10] or ocrl-1 or unc-26

7. ATP:1-phosphatidyl-1D-myo-inositol-4,5-bisphosphate 3-phosphotransferase (RC04545)
   ATP + phosphatidylinositol 4,5-bisphosphate → ADP + H+ + phosphatidylinositol-3,4,5-trisphosphate  (cytosol)
   Genes: age-1 or aap-1

8. phosphatidylinositol-3,4,5-trisphosphate 3-phosphatase (RC04513)
   H2O + phosphatidylinositol-3,4,5-trisphosphate → phosphatidylinositol 4,5-bisphosphate + Phosphate  (cytosol)
   Genes: daf-18

9. 1-Phosphatidyl-1D-myo-inositol-4,5-bisphosphate inositoltrisphosphohydrolase (RC03435)
   H2O + phosphatidylinositol 4,5-bisphosphate → diacylglycerol (phospholipids) + H+ + 1D-myo-Inositol 1,4,5-trisphosphate  (cytosol)
   Genes: plc-1 or plc-2 or plc-3 or plc-4 or egl-8

10. D-myo-Inositol-1,4,5-trisphosphate 5-phosphohydrolase (RC03394)
   H2O + 1D-myo-Inositol 1,4,5-trisphosphate → 1D-myo-Inositol 1,4-bisphosphate + Phosphate  (cytosol)
   Genes: C01B10.3 or ipp-5

11. inositol-1,4-bisphosphate 1-phosphatase (RC03393)
   H2O + 1D-myo-Inositol 1,4-bisphosphate → 1D-myo-Inositol 4-phosphate + Phosphate  (cytosol)
   Genes: ND

12. 1D-myo-Inositol 4-phosphate phosphohydrolase (RC01186)
   H2O + 1D-myo-Inositol 4-phosphate → myo-Inositol + Phosphate  (cytosol)
   Genes: ttx-7 or gpap-1 [Y6B3B.5]

13. ATP:1D-myo-inositol-1,4,5-trisphosphate 3,6-phosphotransferase (RC10065)
   2 ATP + 1D-myo-Inositol 1,4,5-trisphosphate ⇌ 2 ADP + 1D-myo-Inositol 1,3,4,5,6-pentakisphosphate + 2 H+  (cytosol)
   Genes: ipmk-1 [ZK795.1]

14. ATP:1D-myo-inositol-1,4,5-trisphosphate 3-phosphotransferase (RC03433)
   ATP + 1D-myo-Inositol 1,4,5-trisphosphate ⇌ ADP + 1D-myo-Inositol 1,3,4,5-tetrakisphosphate + H+  (cytosol)
   Genes: lfe-2

15. D-myo-Inositol 1,3,4,5-tetrakisphosphate 5-phosphohydrolase (RC03430)
   1D-myo-Inositol 1,3,4,5-tetrakisphosphate + H2O → 1D-myo-Inositol 1,3,4-trisphosphate + Phosphate  (cytosol)
   Genes: C01B10.3 or ipp-5

16. 1-phosphatidyl-1D-myo-inositol-4,5-bisphosphate 4-phosphohydrolase (RC08981)
   phosphatidylinositol 4,5-bisphosphate + H2O → 1-Phosphatidyl-1D-myo-inositol 5-phosphate + Phosphate  (cytosol)
   Genes: pipp-4P [Y71H2AM.2]

17. ATP:1-phosphatidyl-1D-myo-inositol-5-phosphate 4-phosphotransferase (RC05803)
   ATP + 1-Phosphatidyl-1D-myo-inositol 5-phosphate → ADP + H+ + phosphatidylinositol 4,5-bisphosphate  (cytosol)
   Genes: ppk-2

18. ATP:1-phosphatidyl-1D-myo-inositol 3-phosphotransferase (RC03362)
   ATP + Phosphatidylinositol → ADP + H+ + 1-Phosphatidyl-1D-myo-inositol 3-phosphate  (cytosol)
   Genes: vps-34 or aap-1

19. phosphatidylinositol phospholipase C (RC03332)
   H2O + Phosphatidylinositol → diacylglycerol (phospholipids) + H+ + 1D-myo-Inositol 1-phosphate  (cytosol)
   Genes: plc-1 or plc-2 or plc-3 or plc-4 or egl-8

20. 1D-myo-Inositol 1-phosphate phosphohydrolase (RC01185)
   H2O + 1D-myo-Inositol 1-phosphate → myo-Inositol + Phosphate  (cytosol)
   Genes: ttx-7 or gpap-1 [Y6B3B.5]

Boundary reactions, cytosol, leaves the system: 1-Phosphatidyl-1D-myo-inositol 3-phosphate; phosphatidylinositol-3,4-bisphosphate; 1D-myo-Inositol 1,3,4-trisphosphate; 1D-myo-Inositol 1,3,4,5,6-pentakisphosphate.